Ortholog: staphyloferrin B biosynthesis citrate synthase
KEGG ortholog K23376
Symbol: sbnG
